A human disease entry

## Drugs
* Phenobarbital sodium
* Diazepam
* Clorazepate dipotassium
* Alprazolam
* Buspirone hydrochloride
* Paroxetine hydrochloride
* Paroxetine mesylate
* Escitalopram oxalate
* Venlafaxine hydrochloride
* Venlafaxine besylate monohydrate
* Duloxetine hydrochloride
* Perphenazine and amitriptyline hydrochloride

Name of this disease: Generalized anxiety disorder
KEGG disease H01662
Also called: Anxiety neurosis
Category: Mental and behavioural disorder

Generalized anxiety disorder is a persistent and common mental disorder. This disorder is twice as common in women than it is in men. The symptoms include generalised and persistent excessive anxiety and a combination of various psychological and somatic complaints, such as threat, restlessness, irritability, sleep disturbance, tension, palpitations, dry mouth, and sweating. The symptoms overlap greatly with those of other mental disorders and we could regard the disorder as part of a spectrum of mood and related disorders rather than an independent disorder. Generalized anxiety disorder has a relapsing course, and intervention rarely results in complete resolution of symptoms. But in the short term and medium term, effective treatments include psychological therapies, such as cognitive behavioural therapy, and pharmacological treatments, mainly selective serotonin reuptake inhibitors (SSRIs).

## Classification
* Human diseases in ICD-11 classification > 06 Mental, behavioural or neurodevelopmental disorders > Anxiety or fear-related disorders > 6B00  Generalised anxiety disorder

## Cross-references
* ICD-11: 6B00
* ICD-10: F41.1
* MeSH: D001008

## References
* Tyrer P and Baldwin D. Generalised anxiety disorder. Lancet 368:2156-66 (2006) doi:10.1016/S0140-6736(06)69865-6
* Chollet J et al. A clinical research practice datalink analysis of antidepressant treatment patterns and health care costs in generalized anxiety disorder. Value Health 16:1133-9 (2013) PMID:24326166 [drug]
